Target: RPS20
Organism: Homo sapiens
Identifier: P60866
Protein name: Small ribosomal subunit protein uS10

Regulation collected from pathway and interaction resources:
1. MAP3K14 (Mitogen-activated protein kinase kinase kinase 14) acts on RPS20 [PhosphoPoint, SPIKE; PMID 14743216, 17145710]
2. Signalling regulators without a cited paper, each activates RPS20: AKT1, EIF1, EIF1AX, EIF2S2, EIF5, EIF5B, EIF6, MAP2K4, RPS6KB1 [Wang]
3. MYC (Myc proto-oncogene protein) induces transcription of RPS20 [RegNetwork, TFactS, TRED, DoRothEA confidence A; PMID 11085504, 12808131]
4. Binding partners, no direction known: LRRK2 [IntAct, Lit-BM-17; PMID 24947832, 24725412]; MPHOSPH6 [HPRD, SPIKE; PMID 15231747, 17145710]; NDRG1 [HPRD, SPIKE; PMID 17220478, 17145710]; NEDD8 [IntAct, SPIKE; PMID 18274552]; RPL4 [HINT, IntAct, Wang; PMID 25866880, 35271311]; RPS11 [HINT, Wang; PMID 20951136, 35271311]; RPS16 [HINT, Wang; PMID 23636399, 25901680, 25957688, 26155016, 27665925, 28723557, 28732596, 29143818, 29401259, 29875412, 31080011, 31160784, 32268098, 32680882, 32687489, 32744497, 32883864, 32908316, 32995777, 33009412, 33208940, 33289941, 33908345, 35271311, 35489072, 35732735, 36259929, 36951107, 37020024, 37733586, 37802027, 37992713, 38227611, 38287194, 38641729]; RPS29 [HINT, Wang; PMID 23636399, 25901680, 25957688, 26155016, 27665925, 28723557, 28732596, 29143818, 29401259, 29875412, 31080011, 31160784, 32268098, 32680882, 32687489, 32744497, 32883864, 32908316, 32995777, 33009412, 33208940, 33289941, 33908345, 35489072, 35732735, 36259929, 36951107, 37020024, 37733586, 37802027, 37992713, 38227611, 38287194, 38641729]; RPS3 [HINT, Wang; PMID 23636399, 25901680, 25957688, 26155016, 27665925, 28723557, 28732596, 29143818, 29401259, 29875412, 31080011, 31160784, 32268098, 32680882, 32687489, 32744497, 32883864, 32908316, 32995777, 33009412, 33208940, 33289941, 33908345, 35489072, 35732735, 36259929, 36951107, 37020024, 37733586, 37802027, 37992713, 38227611, 38287194, 38641729]; UBB [InnateDB, Wang; PMID 24816145]

Intercellular roles and location: ecm, intracellular
NetPath pathways: Thymic stromal lymphopoietin (TSLP)